MNXR183553: reaction in the MetaNetX namespace

Reaction: pyoluteorin + ACP + H2O = PltL-Pre-Pyoluteorin
Not balanced or not checked.
Compounds:
- pyoluteorin (MNXM1100567; chebi:156453), C11H7Cl2NO3, charge 0, SMILES O=C(C1=CC(Cl)=C(Cl)N1)C1=C(O)C=CC=C1O
- ACP (MNXM740696; seedM:cpd11493)
- H2O (WATER; mnx:WATER), H2O, charge 0, SMILES [H]O[H]
- PltL-Pre-Pyoluteorin (MNXM1101117; seedM:cpd36928), C25H34Cl2N4O12PS*2, charge -1, SMILES [*][NH2+][C@@H](COP(=O)([O-])OCC(C)(C)[C@@H](O)C(=O)NCCC(=O)NCCSC(=O)CC(O)CC(=O)C=C([O-])C1=CC(Cl)=C(Cl)N1)C([*])=O

The same reaction in each source database:
- ModelSEED rxn40584: PltL-Pre-Pyoluteorin = H2O + ACP + 4,5-dichloropyrrol-2-yl 2,6-dihydroxyphenyl
